Curated chemical-gene interactions, Comparative Toxicogenomics Database
Organism: Poecilia vivipara

The compound results in increased expression of mRNA:
- CYP1A (PMID 22852852)

Compound: beta-Naphthoflavone (MeSH D019324)
